Diagram of regulated pathway in liver of GIFT exposed to acute hypoxia stress after 96 h
Multi-omics analysis reveals the glycolipid metabolism response mechanism in the liver of genetically improved farmed Tilapia (GIFT, Oreochromis niloticus) under hypoxia stress. Jun-Lei Ma, et al. BMC Genomics. 2021;22:105. PMC7866651, Fig. 8

Diagram of regulated pathway in liver of GIFT exposed to acute hypoxia stress after 96 h

Possible Homo sapiens genes, matched automatically to the figure's text: INS, INSR, MB, HSPB1, GAPDHS, ELOVL6, TG
